Bile acids and sphingolipids in non-alcoholic fatty liver disease
Bile acids and sphingolipids in non-alcoholic fatty liver disease. Kaitlyn G. Jackson, et al. Chin Med J (Engl). 2022 May 20;135(10):1163-1171. PMC9337250, F2

Bile acid synthesis and enterohepatic circulation. Bile acids are exclusively synthesized from cholesterol in the hepatocytes via two pathways, classical (neutral) pathway and alternative (acidic pathway) via multiple enzymatic reactions. Under normal physiological conditions, bile acids circulate from the liver to the bile, intestinal lumen, and return to the liver via the portal vein. More than 95% of bile acids are reabsorbed by the enterocytes in the ileum, and only 5% will be metabolized by the gut microbiome and excreted via feces. The lost bile acids will be replaced by de-novo synthesis in the liver. The composition of the bile acid pool in mice is different from that in humans. Α-MCA: α-muricholic acid; BACS: Bile acyl-CoA synthetase; BAAT: Bile acid-CoA: amino acid N-acyltransferase; β-MCA: Beta-Muricholic acid; CA: Cholic acid; CDCA: Chenodeoxycholic acid; CYP27A1: Cholesterol 27α-hydroxylase; DCA: Deoxycholic acid; GCA: Glycocholic acid; GCDCA: Glycine chenodeoxycholic acid; LCA: Lithocholic acid; MDCA: Murideoxycholic acid; TCA: Taurocholic acid; TCDCA: Taurine chenodeoxycholic acid. The figure was created via BioRenders.com.

Automatic matches of the figure's words to Homo sapiens gene names (unchecked): CYP27A1, CYP7A1, CYP8B1, GCA, BAAT, CYP7B1, MICE
Automatic matches of the figure's words to Mus musculus gene names (unchecked): 106821731, Cyp27a1, Cyp7a1, Cyp8b1, Gca, Baat, Cyp7b1, Cyp2c70, Bmca
